Pathway figure: Leu452His Mutation in Lipoprotein Lipase Gene Transfer Associated with Hypertriglyceridemia in Mice in vivo
Paper: Leu452His Mutation in Lipoprotein Lipase Gene Transfer Associated with Hypertriglyceridemia in Mice in vivo . Kaiyue Sun, et al. PLoS One. 2013;8(9):e75462. PMC3784453, F10
Candidate Homo sapiens genes, from OCR of the figure and alias matching: LPL, TG, SIRT1, PGC, UCP2

Caption: MLPL regulates energy metabolism via inhibition of the AMPK/SIRT1/PCG1-α signaling pathway.
